Organisms with evidence: Rhizobium rhizogenes K84, Brucella anthropi ATCC 49188
Source: MetaCyc
The source copy stores no step order; order and directions below are inferred from shared metabolites.

Steps:
1. D-apiofuranose + NAD+ => D-apionolactone + NADH + H+ (EC 1.1.1.420)
   enzyme: D-apiose dehydrogenase [Agrobacterium radiobacter], encoded by apsD (Arad_9238)
2. D-apionolactone + H2O => D-apionate + H+ (EC 3.1.1.115)
   enzyme: D-apionolactonase [Brucella anthropi ATCC 49188], encoded by apnL (Oant_3059)

Genes (2): apsD, apnL

This is the pathway D-apiose degradation II (to D-apionate)

Identifier: PWY-8093
Pathway class: D-Apiose Degradation
Expected taxonomic range: Bacteria
